Automatic matches of the figure's words to Homo sapiens gene names (unchecked): ALKBH5, DDIT4-AS1, SMG5, DDIT4, UPF1, MTOR, GEM

Caption: The schematic figure of the mechanisms. (Created with BioRender.com.)
Paper: The m6A demethylase ALKBH5-mediated upregulation of DDIT4-AS1 maintains pancreatic cancer stemness and suppresses chemosensitivity by activating the mTOR pathway. Yi Zhang, et al. Mol Cancer. 2022;21:174. PMC9438157, F9
Pathway figure: M6A demethylase ALKBH5-mediated upregulation of DDIT4-AS1 maintains pancreatic cancer stemness and suppresses chemosensitivity by activating the mTOR pathway
